# GW841819X
Type: synthetic organic

Targets:
- bromodomain containing 2 [BRD2] (inhibitor, inhibition; pIC50 7.5; human; PMID 21568322)
- bromodomain containing 3 [BRD3] (inhibitor, inhibition; pIC50 7.6; human; PMID 21568322)
- bromodomain containing 4 [BRD4] (inhibitor, inhibition; pIC50 7.8; human; PMID 21568322)